quinoxaline-2-carboxylate biosynthesis

Organisms with evidence: Streptomyces lasalocidi, Streptomyces sp. SNA15896
Source: MetaCyc
The source copy stores no step order; order and directions below are inferred from shared metabolites.

Identifier: PWY-7734
Synonyms: quinoxaline-2-carboxylic acid biosynthesis
Pathway class: Antibiotic Biosynthesis
Expected taxonomic range: Bacteria
Key reactions: (2S,3R)-2-[(2-aminophenyl)amino]-3-carboxy-3-hydroxypropanoate dehydrogenase; (2S,3R)-4-(2-aminophenyl)-2-amino-3-hydroxy-4-oxobutanoate oxidoreductase

Reaction steps:
1. a holo-[L-tryptophyl-carrier protein] + L-tryptophan + ATP => an L-tryptophyl-[L-tryptophyl-carrier protein] + AMP + diphosphate (EC 6.2.1.73; RXN-17146)
   enzyme: L-tryptophan--[tryptophanyl-carrier protein] ligase [Streptomyces lasaliensis], encoded by ecm13 (Q0X0B2)
   enzyme: L-tryptophan--[tryptophanyl-carrier protein] ligase [Streptomyces sp. SNA15896], encoded by swb11 (D2KTY0)
   follows step 3
2. an L-tryptophyl-[L-tryptophyl-carrier protein] + oxygen + NADPH + H+ => an (S)-β-hydroxy-L-tryptophyl-[L-tryptophyl-carrier protein] + NADP+ + H2O (EC 1.14.13.-; RXN-17147)
   enzyme: L-tryptophyl-[tryptophyl-carrier protein] β-monooxygenase [Streptomyces sp. SNA15896], encoded by swb13 (D2KTY2)
   enzyme: L-tryptophyl-[tryptophyl-carrier protein] β-monooxygenase [Streptomyces lasaliensis], encoded by ecm12 (Q0X0B3)
3. an (S)-β-hydroxy-L-tryptophyl-[L-tryptophyl-carrier protein] + H2O => (S)-β-hydroxy-L-tryptophan + a holo-[L-tryptophyl-carrier protein] + H+ (EC 3.1.2.-; RXN-17148)
   enzyme: β-hydroxy-L-tryptophyl-[tryptophyl-carrier protein] thioesterase [Streptomyces lasaliensis], encoded by ecm2 (Q0X0C2)
   enzyme: β-hydroxy-L-tryptophyl-[tryptophyl-carrier protein] thioesterase [Streptomyces sp. SNA15896], encoded by swb14 (D2KTY3)
4. (S)-β-hydroxy-L-tryptophan + oxygen => (R)-N-formyl-β-hydroxy-L-kynurenine (EC 1.13.11.-; RXN-17149)
   enzyme: β-hydroxy-L-tryptophan 2,3-dioxygenase [Streptomyces lasaliensis], encoded by ecm11 (Q0X0B4)
   enzyme: β-hydroxy-L-tryptophan 2,3-dioxygenase [Streptomyces sp. SNA15896], encoded by swb10 (D2KTX9)
5. (R)-N-formyl-β-hydroxy-L-kynurenine + H2O => (R)-β-hydroxy-L-kynurenine + formate + H+ (EC 3.5.1.9; RXN-17150)
   enzyme: N-formyl-β-hydroxy-L-kynurenine formamidase [Streptomyces lasaliensis], encoded by ecm14 (Q0X0B1)
6. (R)-β-hydroxy-L-kynurenine + H2O + FAD => (2S,3R)-2-[(2-aminophenyl)amino]-3-carboxy-3-hydroxypropanoate + FADH2 + H+ (EC 2.6.99.-; RXN-17144)
   enzyme: (2S,3R)-4-(2-aminophenyl)-2-amino-3-hydroxy-4-oxobutanoate oxidoreductase [Streptomyces lasaliensis], encoded by ecm4 (Q0X0C0)
7. (2S,3R)-2-[(2-aminophenyl)amino]-3-carboxy-3-hydroxypropanoate + NAD+ => (2S,3R)-2-[(2-aminophenyl)amino]-3-carboxy-3-oxopropanoate + NADH + H+ (EC 1.1.1.-; RXN-17145)
   enzyme: (2S,3R)-2-[(2-aminophenyl)amino]-3-carboxy-3-hydroxypropanoate dehydrogenase [Streptomyces lasaliensis], encoded by ecm3 (Q0X0C1)
8. (2S,3R)-2-[(2-aminophenyl)amino]-3-carboxy-3-oxopropanoate + H+ => 3-[(2-aminophenyl)amino]-2-oxopropanoate + CO2 (RXN-17152; spontaneous)
9. 3-[(2-aminophenyl)amino]-2-oxopropanoate => 3,4-dihydroquinoxaline-2-carboxylate + H2O (RXN-17153; spontaneous)
10. 3,4-dihydroquinoxaline-2-carboxylate + an oxidized unknown electron carrier => quinoxaline-2-carboxylate + a reduced unknown electron carrier (RXN-17154; spontaneous)

Genes (11): ecm13, swb11, swb13, ecm12, ecm2, swb14, ecm11, swb10, ecm14, ecm4, ecm3
